MNXR183190: reaction in the MetaNetX namespace

Reaction: 5-dehydroavenasterol = isofucosterol
Not balanced or not checked.

The same reaction in each source database:
- ModelSEED rxn39813: 2 H+ + 5-Dehydroavenasterol = delta5-Avenasterol
